Kinetic measurements of one enzymatic reaction
Homo sapiens: deoxyguanosine kinase (EC 2.7.1.113).
  - forward direction; rate law Michaelis-Menten; recombinant; pH 8; Km(D-2'-Deoxycarbocyclic guanosine) 0.0049 M, concentration(ATP) 0.04 M, Vmax 1.722e-09 mol s^-1 g^-1

Reaction: ATP + D-2'-Deoxycarbocyclic guanosine <-> ADP + D-2'-Deoxycarbocyclic guanosine 5'-phosphate5'-phosphate (SABIO-RK)